Relations of Homo sapiens FRG1-DT in Comparative Toxicogenomics Database, through Pathway Commons

FRG1-DT is affected by Aflatoxin B2 alpha [PMID 30157460]; aflatoxin B1 [PMID 30157460]; benzo[e]pyrene [PMID 30157460]; malathion [PMID 37047231]; methapyrilene [PMID 30157460]; permethrin [PMID 37047231].